A compound

[Properties]
Formula: C12H16O2
Exact mass: 192.115
Mol weight: 192.2542

[Reactions]
6 Malonyl-CoA + 5 NADPH + NADH + 6 H+ <=> this compound + 6 CoA + 5 NADP+ + NAD+ + 6 CO2 + 4 H2O (R12337, EC 2.3.1.281)
(2E,5S,6E,8E,10E)-1-Aminododeca-2,6,8,10-tetraen-5-ol + Pyruvate <=> this compound + L-Alanine (R12343, EC 2.6.1.115)

The compound described above: (2E,5S,6E,8E,10E)-5-Hydroxydodeca-2,6,8,10-tetraenal
KEGG compound C22087

[Cross-references]
PubChem: 384585145
ChEBI: 141054
